Organism: Pseudomonas aeruginosa PAO1
Location: Cytoplasmic
General function: regulation of transcription, DNA-templated, regulation of arginine catabolic process, positive regulation of oxidoreductase activity, cellular response to decreased oxygen levels, cyanide biosynthetic process, negative regulation of phospholipase C activity, regulation of transcription, DNA-templated, regulation of transcription, DNA-templated, response to decreased oxygen levels
Specific function: transcription regulatory region DNA binding, sequence-specific DNA binding transcription factor activity, DNA binding

Gene Ontology
Component: intracellular
Function: transcription regulatory region DNA binding; sequence-specific DNA binding transcription factor activity; DNA binding
Process: regulation of transcription, DNA-templated; regulation of arginine catabolic process; positive regulation of oxidoreductase activity; cellular response to decreased oxygen levels; cyanide biosynthetic process; negative regulation of phospholipase C activity; regulation of transcription, DNA-templated; regulation of transcription, DNA-templated; response to decreased oxygen levels

Protein: transcriptional regulator Anr (anr, PA1544)